Pathway: formaldehyde degradation
Organism: Methylococcus thermophilus

Class: One-carbon metabolism

Sub-pathway: formate from formaldehyde (H(4)MPT route)
Step 3 of 5: Methenyltetrahydromethanopterin cyclohydrolase, gene mch, UniProt Q9RPW3, EC 3.5.4.27
  5,10-methenyl-5,6,7,8-tetrahydromethanopterin + H2O = N(5)-formyl-5,6,7,8-tetrahydromethanopterin + H(+) [RHEA:19053]
  Location: Cytoplasm
